RUNX3 (runt-related transcription factor 3)
Signalling relations curated in SPIKE. Organism: Homo sapiens.

- Downstream: RUNX3 activates (+) CD4 by transcription regulation [Maurice 2007, PMID 17641686]
- Interacts with: HNF1A (IP) [PMID 18772112]; PHB2 (Y2H) [PMID 17145710]; FOXO3 [PMID 16373335]; TLE1 (Y2H) [PMID 17145710]; TCF4 [PMID 18772112]; CTNNB1 [PMID 18772112]